Pathway figure: Model for the interaction of PAP/ANAC017 signalling pathways and PCD suppression
Paper: Convergence of mitochondrial and chloroplastic ANAC017/PAP-dependent retrograde signalling pathways and suppression of programmed cell death. Olivier Van Aken, et al. Cell Death Differ. 2017 Jun;24(6):955-960. PMC5442480, F2

Caption: Model for the interaction of PAP/ANAC017 signalling pathways and PCD suppression. Inhibition of mitochondrial function can lead to inhibition of the electron transport chain (ETC) and subsequent overproduction of various ROS. Similarly, HL and drought stress or chemical treatments, for example, with MV, can lead to ROS production in chloroplasts. Organellar dysfunction can ultimately lead to SA-dependent PCD, via unknown mechanisms (which may or may not involve ROS production). The MIPS1 enzyme converts glucose-6-phosphate (G6P) into myo-inositol-1-phosphate (MI1P), which is the precursor for myo-inositol (MI). Impairment of MIPS1 leads to conditional SA-mediated PCD that requires photosynthetic activity in the chloroplasts. It is proposed that at least part of retrograde responses are aimed at preventing PCD. In one signalling pathway, organelle-derived ROS signals may recruit NAC transcription factors from the ER to switch on retrograde target gene expression in the nucleus (indicated in blue). In second pathway, organellar ROS can inhibit SAL1 function, resulting in accumulation of PAP (indicated in orange). PAP can translocate to the nucleus to inhibit exoribonucleases endonuclease function, affecting mRNA stability and gene expression through an unknown mechanism. At least part of the downstream retrograde target genes of the ANAC017 and PAP pathways appear to overlap. The target genes (indicated in purple) encode a variety of antioxidant proteins (e.g., alternative oxidase AOX), toxin transporters and positive-feedback loops to boost the NAC and PAP pathways, possibly by the activity of sulfotransferases that can release more PAP. Together, these retrograde responses may suppress PCD, most likely upstream of SA production. Whether the ANAC017 and PAP pathways operate independently in parallel, or are possibly mechanistically linked, is not clear
